Ligand: DC 23-60
Type: peptide

Targets:
- SST2 receptor [Sstr2] (agonist, full agonist; pIC50 9.0; mouse; PMID 8100350)
- SST2 receptor [SSTR2] (agonist, full agonist; pKi 9.6; human; PMID 7988476)